Phosphoinositide signaling pathway in renal collecting duct cells
Phosphoproteomic identification of vasopressin V2 receptor-dependent signaling in the renal collecting duct. Venkatesh Deshpande, et al. Am J Physiol Renal Physiol. 2019 Oct 1;317(4):F789-F804. PMC6843035, Fig. 5

Phosphoinositide signaling pathway in renal collecting duct cells. Proteins in red undergo changes in phosphorylation in response to dDAVP (see for specific regulated phosphopeptides). Phosphatidylinositol (PI) 4-kinase-α and -β (Pi4ka and Pi4kb, respectively), phosphatidylinositol 4-phosphate [PI(4)P] 5-kinase type-1α and -1γ (Pip5k1a and Pip5k1c, respectively), and phosphatidylinositol 4,5-bisphosphate [PI(4,5)P2] phosphodiesterase-β4 (Plcb4) are shown. Sites in inositol 1,4,5-trisphosphate [I(1,4,5)P3] receptor type 1 and 3 (Itpr1 and Itpr3, respectively) likely increase Ca2+ release (). The upregulated site in serine/threonine-protein kinase D1 (Prkd1) increases its activity. DAG, diacylglycerol; Gαq, G protein subunit Gαq; P2ry2, purinergic P2Y2 receptor; Prkce and Prkch, PKC ε- and C η-type, respectively.

Automatic matches of the figure's words to Homo sapiens gene names (unchecked): ITPR1, ITPR3, PIP5K1C, PI4KA, PLCB4, PI4KB, PRKCE, SERPINA4, PRKCH, P2RY2, PRKD1
